Left side:
- D-serine [D-serine zwitterion] (outside): CHEBI:35247; formula C3H7NO3, charge 0; SMILES [NH3+][C@H](CO)C(=O)[O-]
- L-alanine [L-alanine zwitterion] (inside): CHEBI:57972; formula C3H7NO2, charge 0; SMILES C[C@H]([NH3+])C(=O)[O-]
Right side:
- D-serine [D-serine zwitterion] (inside): CHEBI:35247; formula C3H7NO3, charge 0; SMILES [NH3+][C@H](CO)C(=O)[O-]
- L-alanine [L-alanine zwitterion] (outside): CHEBI:57972; formula C3H7NO2, charge 0; SMILES C[C@H]([NH3+])C(=O)[O-]
Reaction SMILES (left to right): [NH3+][C@H](CO)C(=O)[O-].C[C@H]([NH3+])C(=O)[O-]>>[NH3+][C@H](CO)C(=O)[O-].C[C@H]([NH3+])C(=O)[O-]
Status: approved, transport across a membrane, chemically balanced.

Enzymes curated in Swiss-Prot (3 proteins, 3 organisms):
- Mus musculus (Mouse): Slc7a10, Asc-type amino acid transporter 1 (P63115; experimental; PMID:10734121)
- Homo sapiens (Human): SLC7A10, Asc-type amino acid transporter 1 (Q9NS82; by similarity)
- Rattus norvegicus (Rat): Slc7a10, Asc-type amino acid transporter 1 (P63116; by similarity)

Literature: PMID:10734121

These participants make up RHEA:74035: D-serine(out) + L-alanine(in) = D-serine(in) + L-alanine(out)
